MNXR121875: RXN-6721.c

Reaction: S-adenosyl-L-homocysteine + (E)-cinnamic acid methyl ester = S-adenosyl-L-methionine + (E)-cinnamate
Mass and charge balanced.

The same reaction in each source database:
- MetaCyc RXN-6721: S-adenosyl-L-methionine + trans-cinnamate => methylcinnamate + S-adenosyl-L-homocysteine
- Rhea 74871: (E)-cinnamate + S-adenosyl-L-methionine = (E)-cinnamic acid methyl ester + S-adenosyl-L-homocysteine
- ModelSEED rxn24197 (RXN-6721.c): S-Adenosyl-L-methionine + (E)-Cinnamate = S-Adenosyl-homocysteine + Methyl cinnamate
